MNXR184338: salicylate:CoA ligase (AMP-forming)

Reaction: diphosphate + 2-hydroxybenzoyl-CoA + AMP = ATP + CoA + salicylate
Mass and charge balanced.
Compounds:
- diphosphate (MNXM11; chebi:33019), HO7P2, charge -3, SMILES [H]OP(=O)([O-])OP(=O)([O-])[O-]
- 2-hydroxybenzoyl-CoA (MNXM1364304; chebi:67148), C28H36N7O18P3S, charge -4, SMILES CC(C)(COP(=O)([O-])OP(=O)([O-])OC[C@H]1O[C@@H](N2C=NC3=C2N=CN=C3N)[C@H](O)[C@@H]1OP(=O)([O-])[O-])[C@@H](O)C(=O)NCCC(=O)NCCSC(=O)C1=C(O)C=CC=C1
- AMP (MNXM728294; chebi:456215), C10H12N5O7P, charge -2, SMILES NC1=NC=NC2=C1N=CN2[C@@H]1O[C@H](COP(=O)([O-])[O-])[C@@H](O)[C@H]1O
- ATP (MNXM3; chebi:30616), C10H12N5O13P3, charge -4, SMILES NC1=NC=NC2=C1N=CN2[C@@H]1O[C@H](COP(=O)([O-])OP(=O)([O-])OP(=O)([O-])[O-])[C@@H](O)[C@H]1O
- CoA (MNXM727276; chebi:57287), C21H32N7O16P3S, charge -4, SMILES CC(C)(COP(=O)([O-])OP(=O)([O-])OC[C@H]1O[C@@H](N2C=NC3=C2N=CN=C3N)[C@H](O)[C@@H]1OP(=O)([O-])[O-])[C@@H](O)C(=O)NCCC(=O)NCCS
- salicylate (MNXM730078; chebi:30762), C7H5O3, charge -1, SMILES O=C([O-])C1=C(O)C=CC=C1
EC numbers: 6.2.1.65 (salicylate--CoA ligase); 6.2.1.ak

The same reaction in each source database:
- KEGG R12642 (salicylate:CoA ligase (AMP-forming)): ATP + Salicylate + CoA <=> AMP + Diphosphate + 2-Hydroxybenzoyl-CoA
- MetaCyc RXN-19845: ATP + salicylate + coenzyme A => diphosphate + AMP + salicyl-CoA
- Rhea 61668: salicylate + ATP + CoA = 2-hydroxybenzoyl-CoA + AMP + diphosphate
- ModelSEED rxn41961: ATP + CoA + SALC = PPi + AMP + H+ + 2-hydroxybenzoyl-CoA
